A KEGG ortholog group

Diseases:
Congenital heart defects, dysmorphic facial features, and intellectual developmental disorder (H02454)

Functional classification:
KEGG Orthology (KO) > Brite Hierarchies > Protein families: metabolism > Protein kinases
Enzymes > 2. Transferases > 2.7  Transferring phosphorus-containing groups > 2.7.11  Protein-serine/threonine kinases > 2.7.11.22  cyclin-dependent kinase
Enzymes > 2. Transferases > 2.7  Transferring phosphorus-containing groups > 2.7.11  Protein-serine/threonine kinases > 2.7.11.23  [RNA-polymerase]-subunit kinase
Protein kinases > Serine/threonine kinases: CMGC group > CDK family

This ortholog is cyclin-dependent kinase 12/13.
KEGG ortholog K08819
Symbol: CDK12_13
EC: 2.7.11.22, 2.7.11.23

Genes in model organisms:
Homo sapiens (human): CDK12, CDK13
Mus musculus (house mouse): Cdk12, Cdk13
Drosophila melanogaster (fruit fly): Cdk12
Caenorhabditis elegans (nematode): cdk-12
Arabidopsis thaliana (thale cress): AT1G54610, CDKC;1, AT5G50860, CDKC2
Rattus norvegicus (rat): Cdk12, Cdk13
Danio rerio (zebrafish): cdk12, cdk13
Oryza sativa japonica (Japanese rice): 4325730, CDKC-1, 9268645

Cross-references:
GO: 0004693 0008353

References:
Ko TK et al. CrkRS: a novel conserved Cdc2-related protein kinase that colocalises with SC35 speckles. J Cell Sci 114:2591-603 (2001)
